Erianin ameliorates morphine tolerance and glioma progression through the JAK2-STAT3 pathway
Erianin ameliorates morphine tolerance and glioma progression through the JAK2-STAT3 pathway. Yi Gu, et al. Transl Oncol. 2025 Dec;62(NA). PMC12513156, F8

Erianin shows significant effectiveness in alleviating morphine tolerance in glioma-bearing mice through downregulation of BDNF expression and suppression of the JAK2/STAT3 signaling pathway, mediated by the upregulation of miR-375 and miR-20a

Text mining of the figure suggests these Homo sapiens genes: JAK2, STAT3, BDNF
Text mining of the figure suggests these Mus musculus genes: Jak2, Stat3, Bdnf
